Propanoate metabolism in Cereibacter sphaeroides
Subsystem of Imam2013 - Metabolic network in Rhodobacter sphaeroides (iRsp1140) (BioModels MODEL1304240000), a genome-scale metabolic model of Cereibacter sphaeroides. It holds 26 reactions and 21 genes.

- (2S)-2-Isopropyl-3-oxosuccinate + H → 4-Methyl-2-oxopentanoate + CO2 in the cytosol. RXN0676, spontaneous (no gene).
- ATP + Propanoate + CoA → AMP + Diphosphate + Propanoyl-CoA in the cytosol. acyl-CoA sythetase, encoded by RSP_1592 or RSP_0579.
- ATP + Propanoyl-CoA + HCO3- → ADP + Orthophosphate + (2S)-Methylmalonyl-CoA + H in the cytosol. propionyl-CoA carboxylase, encoded by RSP_2191 and RSP_2189.
- (R)-Methylmalonyl-CoA ⇌ (2S)-Methylmalonyl-CoA in the cytosol. methylmalonyl-CoA epimerase/ethylmalonyl-CoA epimerase, encoded by RSP_0812.
- L-erythro-3-Methylmalyl-CoA ⇌ Propanoyl-CoA + Glyoxylate in the cytosol. methylmalonyl-CoA carboxy-lyase, encoded by RSP_1771.
- Malyl-CoA ⇌ Acetyl-CoA + Glyoxylate in the cytosol. methylmalonyl-CoA carboxy-lyase, encoded by RSP_1771.
- Acetoacetyl-CoA + Acetate ⇌ Acetoacetate + Acetyl-CoA in the cytosol. Acetoacetyl-CoA:acetate CoA-transferase, encoded by RSP_1914 and RSP_1913.
- Propanoyl-CoA + Orthophosphate ⇌ CoA + Propanoylphosphate in the cytosol. phosphotransacetylase, encoded by RSP_4009 or RSP_1255.
- ATP + Propanoate ⇌ ADP + Propanoylphosphate in the cytosol. acetate kinase, encoded by RSP_1254.
- (R)-3-Hydroxybutanoyl-CoA → Crotonoyl-CoA + H2O in the cytosol. RXN0680, spontaneous (no gene).
- Crotonoyl-CoA + NADPH + CO2 ⇌ (2S)-Ethylmalonyl-CoA + NADP in the cytosol. crotonyl-CoA carboxylase/reductase, encoded by RSP_0960.
- (2S)-Ethylmalonyl-CoA ⇌ (2R)-Ethylmalonyl-CoA in the cytosol. methylmalonyl-CoA epimerase/ethylmalonyl-CoA epimerase, encoded by RSP_0812.
- (2R)-Ethylmalonyl-CoA ⇌ (2S)-methylsuccinyl-coA in the cytosol. methylmalonyl-CoA mutase/ethylmalonyl-CoA mutase, encoded by RSP_0961.
- (2S)-methylsuccinyl-coA + FAD ⇌ Mesaconyl-CoA + FADH2 in the cytosol. Methylsuccinyl-CoA dehydrogenase, encoded by RSP_1679.
- Mesaconyl-CoA + H2O ⇌ L-erythro-3-Methylmalyl-CoA in the cytosol. mesaconyl-CoA hydratase, encoded by RSP_0973.
- Crotonoyl-CoA + NADPH + H ⇌ Butanoyl-CoA + NADP in the cytosol. crotonyl-CoA carboxylase/reductase, encoded by RSP_0960.
- (R)-Methylmalonyl-CoA ⇌ Succinyl-CoA in the cytosol. methylmalonyl-CoA mutase/ethylmalonyl-CoA mutase, encoded by RSP_2192.
- Malyl-CoA + H2O → (S)-Malate + CoA + H in the cytosol. Malyl-CoA thioesterase, encoded by RSP_0970.
- (S)-Methylmalonatesemialdehyde + CoA + NAD → Propanoyl-CoA + CO2 + NADH in the cytosol. methylmalonate-semialdehyde dehydrogenase, encoded by RSP_2962.
- 3-Oxopropanoate + CoA + NAD → Acetyl-CoA + CO2 + NADH in the cytosol. methylmalonate-semialdehyde dehydrogenase, encoded by RSP_2962.
- Citramalyl-CoA → Pyruvate + Acetyl-CoA in the cytosol. isopropylmalate/homocitrate synthase, encoded by RSP_2330.
- Citramalyl-CoA → L-erythro-3-Methylmalyl-CoA in the cytosol. RXN0694, encoded by ?.
- Propenoyl-CoA + NADPH + CO2 → (2S)-Methylmalonyl-CoA + NADP in the cytosol. crotonyl-CoA carboxylase/reductase, encoded by RSP_0960.
- 3-Hydroxypropanoate + CoA + H ⇌ 3-Hydroxypropionyl-CoA + H2O in the cytosol. 3-Hydroxypropionyl-CoA hydrolase, encoded by RSP_0155.
- 2-Hydroxybutanoic acid + NAD ⇌ 2-Oxobutanoate + NADH + H in the cytosol. 2-Hydroxybutyrate:NAD+ oxidoreductase, encoded by ?.
- 2-Oxobutanoate + Orthophosphate + 0.5 Oxygen + H → Propanoylphosphate + CO2 + H2O in the cytosol. RXN0677, encoded by ?.

Genes: ?, RSP_2191, RSP_2189, RSP_1592, RSP_0579, RSP_0960, RSP_0812, RSP_2192, RSP_0961, RSP_1679, RSP_0973, RSP_1771, RSP_0970, RSP_2962, RSP_2330, RSP_1254, RSP_4009, RSP_1255, RSP_1914, RSP_1913, RSP_0155